enabled by AYT1 Scer
Organism: Saccharomyces cerevisiae S288C
Type: Gene Ontology causal activity model

Other statements:
- AYT1 (located in peroxisome) [direct assay: PMID 36164978]

Gene products: AYT1